Dopamine gene variants in opioid addiction: comparison of dependent patients, nondependent users and healthy controls
Dopamine gene variants in opioid addiction: comparison of dependent patients, nondependent users and healthy controls. Matthew Randesi, et al. Pharmacogenomics. 2018 Jan;19(2):95-104. PMC6826863, F2

Figure 2. . Catecholamine synthesis pathway. .
